Organism: Homo sapiens

Receptors in cell-cell communication lists:
PTCH 1/2 / SMO: listed by Kirouac 2010

Ligand: Indian Hedgehog homolog (IHH)